MNXR204209: reaction in the MetaNetX namespace

Reaction: H(+) (MNXM1) [side 1] + ADP (MNXM40333) [side 1] + cyclosporin A metabolite M13 (MNXM746087) [side 2] + phosphate (MNXM9) [side 1] = ATP (MNXM3) [side 1] + cyclosporin A metabolite M13 (MNXM746087) [side 1] + H2O (WATER) [side 1]
Mass and charge balanced. Transport between compartments.
Compounds:
- H(+) (MNXM1; mnx:PROTON), H, charge 1, SMILES [H+]
- ADP (MNXM40333; chebi:456216), C10H12N5O10P2, charge -3, SMILES NC1=NC=NC2=C1N=CN2[C@@H]1O[C@H](COP(=O)([O-])OP(=O)([O-])[O-])[C@@H](O)[C@H]1O
- cyclosporin A metabolite M13 (MNXM746087; chebi:140166), C61H109N11O13, charge 0, SMILES C/C=C/C[C@@H](C)[C@@H](O)[C@H]1C(=O)N[C@@H](CC)C(=O)N(C)CC(=O)N[C@@H](CC(C)C)C(=O)N[C@@H](C(C)C)C(=O)N(C)[C@@H](CC(C)C)C(=O)N[C@@H](C)C(=O)N[C@H](C)C(=O)N(C)[C@@H](CC(C)(C)O)C(=O)N(C)[C@@H](CC(C)C)C(=O)N(C)[C@@H](C(C)C)C(=O)N1C
- phosphate (MNXM9; chebi:43474), HO4P, charge -2, SMILES [H]OP(=O)([O-])[O-]
- ATP (MNXM3; chebi:30616), C10H12N5O13P3, charge -4, SMILES NC1=NC=NC2=C1N=CN2[C@@H]1O[C@H](COP(=O)([O-])OP(=O)([O-])OP(=O)([O-])[O-])[C@@H](O)[C@H]1O
- H2O (WATER; mnx:WATER), H2O, charge 0, SMILES [H]O[H]

The same reaction in each source database:
- VMH AM4NC9CSteb: Water [cytosol] + ATP [cytosol] + AM4N9 (cyclosporine) [cytosol] => h [cytosol] + ADP [cytosol] + hydrogenphosphate [cytosol] + AM4N9 (cyclosporine) [extracellular]
